# Prostate carcinoma cells
Organism: Homo sapiens
Source: UniProt tissue, tissue

Members (3):
ACP3, AP2A1, SPDEF